# MOB1A (MOB kinase activator 1A)

Organism: Homo sapiens
Source: PhosphoSitePlus regulatory sites

Modified sites with a known effect (5):
- K11 acetylation: LFSSRSSkTFKPKKN | function: protein stabilization; molecular association, regulation; intracellular localization | process: carcinogenesis, inhibited; transcription, inhibited; signaling pathway regulation | protein binding: LATS1 (induced) | note: MOB1 acetylation mediates oxidative stress regulation of the Hippo pathway, inhibits YAP/TAZ nuclear translocation, suppression of lung cancer cell proliferation, MOB1 acetylation inhibits migration, invasion in vitro and tumor growth in vivo | PMID 35349706
- T12 phosphorylation: FSSRSSKtFKPKKNI | function: activity, induced; molecular association, regulation; protein conformation; phosphorylation | process: signaling pathway regulation | protein binding: NDR1 (induced); MST2 (induced); LATS1 (induced); MST1 (disrupted) | note: Mst2 binding to Mob1 suffices to activate Mob1for Lats1 binding.; Fluorescence polarization ; induces YAP1 phosphorylation, manipulates the conserved Hippo pathway | PMID 26108669; 28373297; 32513747
- Y26 phosphorylation: IPEGSHQyELLKHAE | function: molecular association, regulation; intracellular localization | protein binding: STEP (induced) | note: dephosphorylation at this site by PTPN5 is critical for its midbody localization | PMID 28675297
- T35 phosphorylation: LLKHAEAtLGSGNLR | domain Mob1_phocein | function: activity, induced; molecular association, regulation; protein conformation; phosphorylation | process: cell cycle regulation; carcinogenesis, inhibited; cell growth, inhibited; apoptosis, induced; signaling pathway regulation | protein binding: NDR1 (induced); MST2 (induced); LATS1 (induced); MST1 (disrupted) | PMID 26108669; 28373297; 32513747; 36622276; 37319316; 37392812
- T74 phosphorylation: QINMLYGtITEFCTE | domain Mob1_phocein | function: molecular association, regulation | protein binding: NDR1 (induced); MST2 (induced) | note: a tripartite complex | PMID 18362890

Protein type: Protein kinase, regulatory subunit
UniProt: Q9H8S9
